KCNH3-KCNH8 complex
Homo sapiens, CORUM

Elk (KCNH3, KCNH4, KCNH8) channel subunits are able to form heterotetramers with other members of the Elk family but not with members of the Eag or Erg family.

Synonyms: Kv12.2-Kv12.1 complex; ELK2-ELK3 complex
Functions: voltage-gated potassium channel activity; potassium ion transmembrane transport
Cell line: Xenopus oocytes
Purification: experimental knowledge based
Reference: PMID 12890647

Subunits (2):
- KCNH3 (potassium voltage-gated channel subfamily H member 3): Voltage-gated inwardly rectifying potassium channel KCNH3; 2 copies
- KCNH8 (potassium voltage-gated channel subfamily H member 8): Voltage-gated delayed rectifier potassium channel KCNH8; 2 copies
